Generation of NFKB1 p50 subunit of NF-kappa-B via limited processing by the KPC1 complex (RNF123), leading to NF-kappa-B inhibitor (Human)
Organism: Homo sapiens
Type: Gene Ontology causal activity model

Activities:
1. IkappaB kinase activity, enabled by IKBKB [direct assay: PMID 9346484]
   input: NFKBIA [PMID 9346484]
   occurs in: cytoplasm [PMID 9804806]
   part of: positive regulation of canonical NF-kappaB signal transduction [PMID 9346484]
   indirectly negatively regulates (-) step 2 (NFKBIA protein sequestering activity)

2. protein sequestering activity, enabled by NFKBIA [direct assay: PMID 1493333]
   input: RELA [PMID 1493333]; NFKB1 [PMID 1493333]
   occurs in: cytoplasm [PMID 1493333]
   part of: negative regulation of canonical NF-kappaB signal transduction [PMID 25038658]
   directly negatively regulates (-) step 6 (NFKB1 DNA-binding transcription factor activity); step 3 (RELA DNA-binding transcription factor activity)

3. DNA-binding transcription factor activity, enabled by RELA [direct assay: PMID 12048232]
   occurs in: chromatin [PMID 8413223]
   part of: canonical NF-kappaB signal transduction [PMID 1406630]

4. protein serine/threonine kinase activity, enabled by IKBKB [direct assay: PMID 11297557]
   input: NFKB1 [PMID 11297557]
   occurs in: cytoplasm [PMID 9804806]
   part of: protein maturation [PMID 11297557]
   provides input for step 5 (RNF123 ubiquitin protein ligase activity) [direct assay: PMID 11297557]

5. ubiquitin protein ligase activity, enabled by RNF123 [direct assay: PMID 25860612]
   input: NFKB1 [PMID 25860612]
   occurs in: cytoplasm [PMID 27312109]
   part of: protein polyubiquitination (part of protein maturation) [PMID 25860612]
   directly positively regulates (+) step 6 (NFKB1 DNA-binding transcription factor activity) [direct assay: PMID 25860612]

6. DNA-binding transcription factor activity, enabled by NFKB1 [direct assay: PMID 17426251]
   occurs in: chromatin [PMID 8413223]
   part of: canonical NF-kappaB signal transduction [PMID 34721373]

Gene products: IKBKB, NFKB1, NFKBIA, RELA, RNF123